iAM_Pf480: Fatty acid synthesis
Organism: Plasmodium falciparum 3D7
1 reaction and 14 genes.
The model file names no subsystems; reactions are grouped by the subsystem or pathway that their identifiers have in BiGG, VMH, KEGG or MetaCyc, so a group may be only a fragment of its pathway.

1. Butyrate Coenzyme A Ligase
   ATP + Coenzyme A + Decanoate (n-C10:0) => AMP + Decanoyl-CoA (n-C10:0CoA) + Diphosphate  (cytosol)
   Genes: ACS4 [PF3D7_1372400] or ACS5 [PF3D7_0731600] or PF3D7_1477900 or ACS1a [PF3D7_1479000] or ACS9 [PF3D7_0215000] or ACS8 [PF3D7_0215300] or ACS2 [PF3D7_0301000] or ACS6 [PF3D7_0401900] or ACS10 [PF3D7_0525100] or ACS12 [PF3D7_0619500] or ACS11 [PF3D7_1238800] or ACS3 [PF3D7_1253400] or ACS7 [PF3D7_1200700] or PF3D7_0605900

Genes: ACS4, ACS5, PF3D7_1477900, ACS1a, ACS9, ACS8, ACS2, ACS6, ACS10, ACS12, ACS11, ACS3, ACS7, PF3D7_0605900